SynGO synapse annotation of Rps11
GO-CAM causal activity model. Organism: Mus musculus.
Rationale: 18/5/2018 Pim rule: NAS_CPLX_1 rationale: Ribosomes are present in the axonal compartment (Fig.1, RL22 used as marker protein using the RiboTag mouse line; electron and fluorescence microscopy) and protein translation is shown to occur in this compartment (PMID:27321671). RS11 is a generally accepted constituent of the ribosome. No functions of RS11 are known independent from the ribosomal complex. Inference to term "translation (GO:0006412)" occurs_in "presynapse (GO:0098793)" is trivial. C_ref CC: SynGO ID #1681 ("presynaptic ribosome") P_inf CC: SynGO ID #3205 P_inf CC additional: - Bayes et al.(2012), PMID:23071613, TableS1, prep:psd - Distler et al.(2014), PMID:25211037, Table S1, prep:synapse Complex membership: RS11 protein is a fixed member of the 40S ribosomal subunit complex. - Shown in crystal structure (PMID:28138070, see Fig.1, name: us17) - GO annotations to "structural constituent of ribosome (GO:0003735)" (ISO and IEA). Experimental description: "In-depth protein profiling of the postsynaptic density from mouse hippocampus using data-independent acquisition proteomics."

Annotated activities:
1. activity of Rps11 [author statement without traceable support: PMID 25211037]
   part of: translation at presynapse [PMID 25211037]

Gene products: Rps11